Hippocampal synaptogenesis and neurogenesis
Organism: Homo sapiens. WikiPathways WP5231.
Classified as: signaling pathway; hippocampal neuron; signaling pathway pertinent to development; regulatory pathway; synaptic differentiation pathway

Cognitive function and the consolidation of memory through hippocampal synaptogenesis and neurogenesis and the role of thyroxine.

How the pathway is wired (the order is not curated; it follows the arrows of the diagram):
1. Ca²⁺ is linked to Ca²⁺
2. Ca²⁺ -> PRKCA
3. Ca²⁺ -> CALM1
4. PRKCA is linked to PRKCA [vesicle]
5. PRKCA [vesicle] -> CREB1 [vesicle]
6. CREB1 [vesicle] drives transcription or translation of (BDNF, NCAM1, PRL, BCL2, NGF, CCND2)
7. (BDNF, NCAM1, PRL, BCL2, NGF, CCND2) -> Adult hippocampal neurogenesis
8. (BDNF, NCAM1, PRL, BCL2, NGF, CCND2) -> Memory cognition(spatial memory, recognition memory, fear memory, pattern discrimination)
9. CALM1 -> (CAMKK1, CAMKK2)
10. CALM1 -> (CAMK2A, CAMK2B)
11. (CAMKK1, CAMKK2) -> CAMK4
12. CAMK4 -> HNRNPL
13. CAMK4 -> CAMK4 [vesicle]
14. HNRNPL -> PPARGC1A
15. PPARGC1A -> Regulation of calcium homeostasis in neuronal cells. Influences brain development
16. CAMK4 [vesicle] -> CREB1 [vesicle]
17. (CAMK2A, CAMK2B) => Regulation of multiple postsynaptic and presynaptic proteins through phosphorylation (e.g. neurotransmitter synthesis, cytoskeletal regulation, calcium channel regulation)
18. Thyroxine (T4) -> Thyroxine (T4)
19. Thyroxine (T4) => Triiodothyronine (T3) (catalysed by DIO2)
20. Triiodothyronine (T3) -> NRXN1:NRXN2:NRXN3 complex
21. Triiodothyronine (T3) -> SYT2
22. Triiodothyronine (T3) -> SYT12
23. Triiodothyronine (T3) -> (CAMKK1, CAMKK2)
24. NRXN1:NRXN2:NRXN3 complex -> Ca²⁺ dependent synaptic remodeling
25. SYT2 -> Ca²⁺ dependent synaptic remodeling
26. SYT12 -> Ca²⁺ dependent synaptic remodeling
27. Cytokines Growth factors -> MAPK14
28. Cytokines Growth factors -> MAPK/ERK (MAPK1)
29. MAPK14 -> RPS6KA5 [vesicle]
30. RPS6KA5 [vesicle] -> CREB1 [vesicle]
31. MAPK/ERK (MAPK1) -> RSK (RPS6KA1)
32. RSK (RPS6KA1) -> RSK (RPS6KA1) [vesicle]
33. RSK (RPS6KA1) [vesicle] -> CREB1 [vesicle]
34. TrkB -> MAPK/ERK (MAPK1)
35. ATP -> cAMP
36. cAMP -> PRKCA

Also drawn, without a connecting line: DRD1; AMPA; NMDA; Voltage-gated Ca²⁺ channel; K⁺; Na⁺; Ca²⁺

Members (28): DRD1, PRKCA, CREB1, CALM1, CAMK2A, CAMK2B, CAMKK1, CAMKK2, CAMK4, trkb, MAPK14, MAPK1, RPS6KA1, RPS6KA5, DIO2, NRXN1, NRXN2, NRXN3, SYT2, SYT12, BDNF, NCAM1, PRL, BCL2, NGF, CCND2, HNRNPL, PPARGC1A

Compounds: ATP, Ca²⁺, Thyroxine (T4), cAMP, Na⁺, K⁺, Triiodothyronine (T3)

Diagram labels: CaMKK; CaMKII; Ca²⁺ dependent expression of neurogenic genes; Hippocampal neuron
Literature for components:
- NRXN1: PMID 34082683
- NRXN2: PMID 34082683
- NRXN3: PMID 34082683
- SYT2: PMID 34082683
- SYT12: PMID 34082683
- HNRNPL: PMID 27939430
- PPARGC1A: PMID 27939430
References:
- Ortega-Martínez S (2015) A new perspective on the role of the CREB family of transcription factors in memory consolidation via adult hippocampal neurogenesis. Front Mol Neurosci. PMID 26379491
- Krebs J (2021) The Influence of Thyroid Hormone on Ca2+Signaling Pathways During Embryonal Development. Curr Top Med Chem. PMID 34082683
- Krebs J (2017) Implications of the thyroid hormone on neuronal development with special emphasis on the calmodulin-kinase IV pathway. Biochim Biophys Acta Mol Cell Res. PMID 27939430